Candidate Homo sapiens genes, from OCR of the figure and alias matching: SRC, MIF, PVR

Caption: Schematic diagram of cisplatin resistant lung cancer cells promoted M2 polarization of tumor-associated macrophages via the Src/CD155/MIF functional pathway. Thus, kinase inhibitors such as dasatinib may be of potential for treating cisplatin-resistant lung cancer by targeting both tumor and the tumor microenvironment
Paper: Cisplatin resistant lung cancer cells promoted M2 polarization of tumor-associated macrophages via the Src/CD155/MIF functional pathway. Wen-Chien Huang, et al. J Exp Clin Cancer Res. 2019;38:180. PMC6489343, Fig. 8
Pathway figure: Schematic diagram of cisplatin resistant lung cancer cells promoted M2 polarization of tumor-associated macrophages via the Src/CD155/MIF functional pathway
